2-Nitrotoluene (cpd20850) in ModelSEED biochemistry

formula C7H7NO2, charge 0, mass 137.0; SMILES Cc1ccccc1[N+](=O)[O-]; InChIKey PLAZTCDQAHEYBI-UHFFFAOYSA-N

Synonyms: 1-methyl-2-nitrobenzene; 2-Nitrotoluol; 2-methyl-1-nitrobenzene; ONT; o-Nitrotoluol; o-methylnitrobenzene; o-nitrotoluene; ortho-Nitrotoluol

KEGG C19597; MetaCyc 2-NITROTOLUENE; ChEBI 33098

Consumed in:
- O2 + 2 H+ + 2-Nitrotoluene => Nitrite + 3-Methylcatechol (rxn25170)
- NADH + O2 + H+ + 2-Nitrotoluene => NAD + Nitrite + 3-Methylcatechol (rxn45379)